MNXR106776: 2-aminobenzoate carboxy-lyase

Reaction: CO2 (MNXM13) + aniline (MNXM741) = anthranilate (MNXM188) + H(+) (MNXM1)
Mass and charge balanced.
EC numbers: 4.1.1.24 (aminobenzoate decarboxylase)

The same reaction in each source database:
- KEGG R00990 (2-aminobenzoate carboxy-lyase): Anthranilate <=> Aniline + CO2
- MetaCyc RXN-7927: anthranilate + H+ => aniline + CO2
- Rhea 24730: anthranilate + H(+) = aniline + CO2
- ModelSEED rxn00731 (2-Aminobenzoate carboxy-lyase; R00990; aminobenzoate carboxy-lyase (aniline-forming); aminobenzoate decarboxylase): H+ + Anthranilate = CO2 + Aniline
- ModelSEED rxn32329 (2-Aminobenzoate carboxy-lyase; aminobenzoate carboxy-lyase (aniline-forming); aminobenzoate decarboxylase; rxn620_m): H+ + Anthranilate = CO2 + Aniline
- ModelSEED rxn32330 (2-Aminobenzoate carboxy-lyase; aminobenzoate carboxy-lyase (aniline-forming); aminobenzoate decarboxylase; rxn620_p): H+ + Anthranilate = CO2 + Aniline
- VMH ABCL: h + anthranilate => Carbon dioxide + Aniline
